# Hydroxy fatty aldehydes

SwissLipids class SLM:000508874.
Parent class: Fatty aldehydes
ChEBI: CHEBI:133318
Lipid structures in the class: 2